RHEA:79055: urobilinogen + 4 A = (4Z,15Z)-bilirubin IXalpha + 4 AH2

Left side:
- urobilinogen [urobilinogen(2−)]: CHEBI:228218; formula C33H42N4O6, charge -2; SMILES CCC1=C(C)C(Cc2[nH]c(Cc3[nH]c(CC4NC(=O)C(C)=C4CC)c(C)c3CCC(=O)[O-])c(CCC(=O)[O-])c2C)NC1=O
- 4 x A [hydrogen acceptor]: CHEBI:13193; formula R, charge 0; SMILES *
Right side:
- (4Z,15Z)-bilirubin IXalpha [bilirubin(2−)]: CHEBI:57977; formula C33H34N4O6, charge -2; SMILES C=CC1=C(C)/C(=C/c2[nH]c(Cc3[nH]c(/C=C4\NC(=O)C(C)=C4C=C)c(C)c3CCC(=O)[O-])c(CCC(=O)[O-])c2C)NC1=O
- 4 x AH2 [hydrogen donor]: CHEBI:17499; formula H2R, charge 0; SMILES [H]*[H]
Reaction SMILES (left to right): CCC1=C(C)C(CC2=C(C)C(CCC(=O)[O-])=C(CC3=C(CCC(=O)[O-])C(C)=C(CC4NC(=O)C(C)=C4CC)N3)N2)NC1=O.*.*.*.*>>C=CC1=C(C)/C(=C/C2=C(C)C(CCC(=O)[O-])=C(CC3=C(CCC(=O)[O-])C(C)=C(/C=C4\NC(=O)C(C)=C4C=C)N3)N2)NC1=O.[H]*[H].[H]*[H].[H]*[H].[H]*[H]
Status: approved, chemically balanced.

Enzymes curated in Swiss-Prot (3 proteins, 3 organisms):
- Clostridioides difficile (strain CD3): bilR, Bilirubin reductase (P0DXD0; physiological direction right-to-left; curator inference; PMID:38172624)
- Clostridium symbiosum (strain WAL-14163): bilR, Bilirubin reductase (E7GT89; physiological direction right-to-left; curator inference; PMID:38172624)
- Mediterraneibacter gnavus (strain CC55_001C): bilR, Bilirubin reductase (A0A829NF98; physiological direction right-to-left; curator inference; PMID:38172624)

Literature: PMID:38172624
